# CLASP2
Type: protein
Organism: Homo sapiens
Identifier: O75122
Protein name: CLIP-associating protein 2

Curated causal relations that act on it:
1. ABL1 (Tyrosine-protein kinase ABL1) up-regulates the quantity of CLASP2 by phosphorylation.
  Evidence (PMID 24520051; Homo sapiens): We find that Abl binds to and phosphorylates CLASP2 in response to extracellular signals such as serum or PDGF.
2. CDK1 (Cyclin-dependent kinase 1) up-regulates the activity of CLASP2 by phosphorylation at Ser1234 (QGYDNSEsSVRKACV).
  Evidence (PMID 23045552; Homo sapiens): Overall, these results support the idea that phosphorylation of CLASP2 on S1234 by Cdk1, but not phosphorylation of the CLASP2 C terminal by Plk1, is required to maintain mitotic spindle bipolarity. We propose that Cdk1 and Plk1 mediate a CLASP2 phospho-switch that is necessary to stabilize KT-MT attachments in human cells.
3. PLK1 (Serine/threonine-protein kinase PLK1) up-regulates the activity of CLASP2 by phosphorylation at Ser1234 (QGYDNSEsSVRKACV).
  Evidence (PMID 23045552; Homo sapiens): Cdk1 and Plk1 mediate a CLASP2 phospho-switch that stabilizes kinetochore-microtubule attachments. Finally, we demonstrate that CLASP2 phosphorylation on S1234 and S1255 by Cdk1 and Plk1, respectively, increases with conditions that allow the establishment and stabilization of KT–MT attachments ( xref ).
4. GSK3B (Glycogen synthase kinase-3 beta) down-regulates the activity of CLASP2 by phosphorylation at Ser537 (REASRESsRDTSPVR), Ser533 (QGCSREAsRESSRDT).
  Evidence (PMID 19638411; Chlorocebus aethiops, COS cell): GSK-3beta directly phosphorylates CLASP2 at Ser533 and Ser537 within the region responsible for the IQGAP1 binding. Phosphorylation of CLASP2 results in the dissociation of CLASP2 from IQGAP1, EB1 and microtubules.  CLASPs were originally identified as CLIP-170-interacting proteins and later found to be required for microtubule stabilisation at the cortical regions of epithelial cells